# RAVE complex, DMXL1 variant
Type: complex
Organism: Homo sapiens
Identifier: SIGNOR-C644
Members: ROGDI, WDR7, DMXL1

Curated causal relations that act on it:
DMXL1 (DmX-like protein 1) is a component of RAVE complex, DMXL1 variant (complex).
  Evidence (PMID 37812645; Homo sapiens): While RAVE (regulator of H+-ATPase of vacuolar and endosomal membranes) and Raboconnectin-3 complexes assemble V-ATPase subunits in Saccharomyces cerevisiae and humans, respectively, the function of the RAVE complex in fungal pathogens remains largely unknown.

ROGDI (Protein rogdi homolog) is a component of RAVE complex, DMXL1 variant (complex).
  Evidence (PMID 37812645; Homo sapiens): While RAVE (regulator of H+-ATPase of vacuolar and endosomal membranes) and Raboconnectin-3 complexes assemble V-ATPase subunits in Saccharomyces cerevisiae and humans, respectively, the function of the RAVE complex in fungal pathogens remains largely unknown.

WDR7 (WD repeat-containing protein 7) is a component of RAVE complex, DMXL1 variant (complex).
  Evidence (PMID 37812645; Homo sapiens): While RAVE (regulator of H+-ATPase of vacuolar and endosomal membranes) and Raboconnectin-3 complexes assemble V-ATPase subunits in Saccharomyces cerevisiae and humans, respectively, the function of the RAVE complex in fungal pathogens remains largely unknown.